1-methylphenanthrene
Homo sapiens, Comparative Toxicogenomics Database, MeSH C041507

Interactions in context:
- [Benzo(a)pyrene co-treated with 1-methylphenanthrene] affects the expression of A2M mRNA (PMID 17690111)
- [Benzo(a)pyrene co-treated with 1-methylphenanthrene] affects the expression of ALDOB mRNA (PMID 17690111)
- [Benzo(a)pyrene co-treated with 1-methylphenanthrene] affects the expression of AMACR mRNA (PMID 17690111)
- [Benzo(a)pyrene co-treated with 1-methylphenanthrene] affects the expression of APOC3 mRNA (PMID 17690111)
- [Benzo(a)pyrene co-treated with 1-methylphenanthrene] affects the expression of CDKN1A mRNA (PMID 17690111)
- [Benzo(a)pyrene co-treated with 1-methylphenanthrene] affects the expression of CEACAM5 mRNA (PMID 17690111)
- [Benzo(a)pyrene co-treated with 1-methylphenanthrene] affects the expression of CEACAM6 mRNA (PMID 17690111)
- [Benzo(a)pyrene co-treated with 1-methylphenanthrene] affects the expression of CYP1A1 mRNA (PMID 17690111)
- [Benzo(a)pyrene co-treated with 1-methylphenanthrene] affects the expression of ECE1 mRNA (PMID 17690111)
- [Benzo(a)pyrene co-treated with 1-methylphenanthrene] affects the expression of G6PD mRNA (PMID 17690111)
- [Benzo(a)pyrene co-treated with 1-methylphenanthrene] affects the expression of GADD45A mRNA (PMID 17690111)
- [Benzo(a)pyrene co-treated with 1-methylphenanthrene] affects the expression of GCK mRNA (PMID 17690111)
- [Benzo(a)pyrene co-treated with 1-methylphenanthrene] affects the expression of HIF1A mRNA (PMID 17690111)
- [Benzo(a)pyrene co-treated with 1-methylphenanthrene] affects the expression of IGF1 mRNA (PMID 17690111)
- [Benzo(a)pyrene co-treated with 1-methylphenanthrene] affects the expression of IGFBP1 mRNA (PMID 17690111)
- [Benzo(a)pyrene co-treated with 1-methylphenanthrene] affects the expression of KLF6 mRNA (PMID 17690111)
- [Benzo(a)pyrene co-treated with 1-methylphenanthrene] affects the expression of MCL1 mRNA (PMID 17690111)
- [Benzo(a)pyrene co-treated with 1-methylphenanthrene] affects the expression of MT1E mRNA (PMID 17690111)
- [Benzo(a)pyrene co-treated with 1-methylphenanthrene] affects the expression of SAT1 mRNA (PMID 17690111)
- [Benzo(a)pyrene co-treated with 1-methylphenanthrene] affects the expression of SERPINA3 mRNA (PMID 17690111)
- [Benzo(a)pyrene co-treated with 1-methylphenanthrene] affects the expression of SPP1 mRNA (PMID 17690111)
- [Benzo(a)pyrene co-treated with 1-methylphenanthrene] affects the expression of XRCC1 mRNA (PMID 17690111)
